CMP-3-deoxy-D-manno-octulosonate biosynthesis

Organism: Arabidopsis thaliana
Source: AraCyc PMN 17

Reactions in order:
1. D-ribulose 5-phosphate <=> aldehydo-D-arabinose 5-phosphate (EC 5.3.1.13; DARAB5PISOM-RXN)
   enzyme: arabinose-5-phosphate isomerase, encoded by AT3G54690
2. aldehydo-D-arabinose 5-phosphate <=> D-arabinofuranose 5-phosphate (RXN-16804; spontaneous)
3. D-arabinofuranose 5-phosphate + H2O + phosphoenolpyruvate => 3-deoxy-D-manno-octulosonate 8-phosphate + phosphate (EC 2.5.1.55; KDO-8PSYNTH-RXN)
   enzyme: 3-deoxy-8-phosphooctulonate synthase, encoded by AT1G16340
4. 3-deoxy-D-manno-octulosonate 8-phosphate + H2O => 3-deoxy-α-D-manno-2-octulosonate + phosphate (EC 3.1.3.45; KDO-8PPHOSPHAT-RXN)
   no enzyme is linked to this step in the database
5. 3-deoxy-α-D-manno-2-octulosonate + CTP => CMP-3-deoxy-β-D-manno-octulosonate + pyrophosphate (EC 2.7.7.38; CPM-KDOSYNTH-RXN)
   enzyme: 3-deoxy-manno-octulosonate cytidylyltransferase, encoded by AT1G53000

Genes (4): SETH3, ATKDSA2, CKS, AtkdsA1

Identifier: PWY-1269
Pathway class: CMP-3-deoxy-D-manno-octulosonate Biosynthesis
References: PMID 15070398, 18503041, 11050325, 23974348

Summary:
Supporting evidence for this pathway in Arabidopsis thaliana col: This pathway is on the list of Accept-If-Predicted Pathways (AIPP) generated for the COMET project, which includes pathways that are present widely throughout the plant kingdom. The AIPP list contains pathways that are automatically accepted if they are predicted for any plant species database. However, AIPP pathways are not automatically imported into databases if they are not predicted by the Pathologic program. Summary from MetaCyc: General Background The acid sugar 3-deoxy-α-D-manno-2-octulosonate (known as Kdo for ketodeoxyoctonate) is a component of bacterial lipopolysaccharides (LPS) and of the rhamnogalacturonan II (RG-II) pectin fraction of the primary cell walls of most higher plants, including dicots, monocots and gymnosperms [PMID 7958328, 9779594]. The number of Kdo units in bacterial polysaccharides vary, depending on the species, but the majority of Gram-negative bacteria contain at least one Kdo molecule in their LPS. To date, the specific contribution of Kdo to RG-II function in plants remains largely unknown. Kdo needs to be activated prior to its incorporation into the polymers. This activation occurs through the unusual coupling of Kdo to the monophosphonucleotide CMP [PMID 11050325]. About This Pathway Despite incorporating Kdo into very different macromolecules, the Kdo biosynthesis and activation pathway is almost completely conserved between plants and bacteria [PMID 23974348]. The pathway starts with the isomerization of D-ribulose 5-phosphate to aldehydo-D-arabinose 5-phosphate, followed by its conversion to 3-deoxy-D-manno-octulosonate 8-phosphate (KDOP), which is catalyzed by a family of enzymes called EC 2.5.1.55| (KDOPS). The bacterial KDOPSs have been grouped in two classes, and plant KDOPSs belong to a third class [PMID 15070398]. In the next step the phosphate group is removed from 3-deoxy-D-manno-octulosonate 8-phosphate, generating Kdo. This is catalyzed by the enzyme EC 3.1.3.45. It should be noted that the plant enzyme responsible for this dephosphorylation has not been identified yet. The last step of the pathway is the activation of Kdo to CMP-3-deoxy-β-D-manno-octulosonate, which is catalyzed by EC 2.7.7.38.
